eif3f (ZFIN:ZDB-GENE-100215-2)
GO-CAM causal activity model. Organism: Danio rerio.

Annotated activities:
- eif3f acts causally upstream of or within cranial skeletal system development [mutant phenotype: PMID 28450118]